Drug: Icomucret (USAN)
KEGG drug D08931

Properties
- Formula: C20H32O3
- Exact mass: 320.2351
- Mol weight: 320.47

Efficacy
- Glycoprotein secretion stimulant

Comment
- Treatment of dry eye
- Same as: C04742

Cross-references
- CAS: 54845-95-3
- PubChem: 96025614
- LigandBox: D08931
- NIKKAJI: J303.917J
